Albendazole
Ovis aries musimon, Comparative Toxicogenomics Database, MeSH D015766

Interactions in context:
- Albendazole results in increased expression of and results in increased activity of CYP1A1 protein (PMID 15766946)
- CYP1A1 protein affects the metabolism of and results in decreased activity of Albendazole (PMID 15766946)
- Albendazole results in increased expression of and results in increased activity of CYP1A2 protein (PMID 15766946)
- CYP1A2 protein affects the metabolism of and results in decreased activity of Albendazole (PMID 15766946)
